A compound

## Properties
* Formula: C92H166N2O44P2
* Exact mass: 2065.0289
* Mol weight: 2066.23

## Reactions
* KDO2-lipid IVA + CMP-3-deoxy-D-manno-octulosonate <=> this compound + CMP (R09763, EC 2.4.99.14)
* this compound + CMP-3-deoxy-D-manno-octulosonate <=> alpha-Kdo-(2->8)-[alpha-Kdo-(2->4)]-alpha-Kdo-(2->4)-alpha-Kdo-(2->6)-lipid IVA + CMP (R09765, EC 2.4.99.15)

## Classification
* Lipids > SL  Saccharolipids > SL02 Acylaminosugar glycans

This compound is alpha-Kdo-(2->8)-alpha-Kdo-(2->4)-alpha-Kdo-(2->6)-lipid IVA.
KEGG compound C19875

## Comment
* Same as: G13060

## Cross-references
* PubChem: 135626341
* ChEBI: 86379
